2,5-Dichlorohydroquinone (cpd04004) in ModelSEED biochemistry

formula C6H4Cl2O2, charge 0, mass 178.0; SMILES Oc1cc(Cl)c(O)cc1Cl; InChIKey AYNPIRVEWMUJDE-UHFFFAOYSA-N

Synonyms: 2,5-DiCB; 2,5-Dichloro-1,4-benzenediol; 2,5-Dichloro-1,4-hydroquinone; 2,5-Dichloro-p-benzohydroquinone; 2,5-Dichloro-p-hydroquinone; 2,5-dichloro-p-quinone; 2,5-dichlorobenzene-1,4-diol

KEGG C06600; MetaCyc CPD-13246; ChEBI 27545

Formed in:
- NAD + 2,5-Dichloro-2,5-cyclohexadiene-1,4-diol => NADH + H+ + 2,5-Dichlorohydroquinone (rxn03557, EC 1.3.1.-)
- 2 NADH + O2 + H+ + 2,4,5-Trichlorophenol => H2O + 2 NAD + Cl- + 2,5-Dichlorohydroquinone (rxn03747, EC 1.14.13.-)
- O2 + H+ + FADH2 + 2,4,5-Trichlorophenol => H2O + FAD + Cl- + 2,5-Dichlorohydroquinone (rxn20878, EC 1.14.14.-)
- NAD + 2,5-Dichloro-2,5-cyclohexadiene-1,4-diol => NADH + ADP + 2,5-Dichlorohydroquinone (rxn31698, EC 1.3.1.-)
Consumed in:
- 2 GSH + 2,5-Dichlorohydroquinone <=> H+ + Cl- + Oxidized glutathione + Chloroquinol (rxn03581, EC 2.5.1.-)
- 2 NADH + O2 + H+ + 2,5-Dichlorohydroquinone => H2O + 2 NAD + Cl- + 5-Chloro-1,2,4-trihydroxybenzene (rxn03746, EC 1.14.13.-)
- FADH2 + 2,5-Dichlorohydroquinone => FAD + 2 H+ + 2,5-DCHQ (rxn22770)